# hsa-miR-6847-3p

Organism: Homo sapiens
Source: miRTarBase
Content: experimentally tested microRNA to target interactions; genes are those of the organism named

Weak evidence from HITS-CLIP, PMID 19536157 (10):
ALDH5A1, ANKS1A, CPT1A, INCENP, LRRC10, RHOJ, RPL14, SLC35F6, SLFN5, SPECC1

Weak evidence from HITS-CLIP, PMID 23313552 (10):
ALDH6A1, COX6B1, GNAS, NUDT7, OTUD7B, PRKCA, RHOBTB3, SIT1, SLC1A5, ZNF17

Weak evidence from HITS-CLIP, PMID 23706177 (2):
- UBL3 (ubiquitin like 3)
- GSTO2 (glutathione S-transferase omega 2)

Weak evidence from HITS-CLIP, PMID 23824327 (91):
- AGO3 (argonaute RISC catalytic component 3)
- AKAP5 (A-kinase anchoring protein 5)
- ANAPC16 (anaphase promoting complex subunit 16)
- ARSK (arylsulfatase family member K)
- AVL9 (AVL9 cell migration associated)
- BAG2 (BAG cochaperone 2)
- CEP57L1 (centrosomal protein 57 like 1)
- COL8A1 (collagen type VIII alpha 1 chain)
- CPE (carboxypeptidase E)
- CTBS (chitobiase)
- CYB5R3 (cytochrome b5 reductase 3)
- CYP20A1 (cytochrome P450 family 20 subfamily A member 1)
- CYP51A1 (cytochrome P450 family 51 subfamily A member 1)
- DEFB105A (defensin beta 105A)
- DEFB105B (defensin beta 105B)
- DENND6B (DENN domain containing 6B)
- DNAL1 (dynein axonemal light chain 1)
- DTD2 (D-aminoacyl-tRNA deacylase 2)
- EHD2 (EH domain containing 2)
- EMC2 (ER membrane protein complex subunit 2)
- EMC3 (ER membrane protein complex subunit 3)
- EMP2 (epithelial membrane protein 2)
- EXTL3 (exostosin like glycosyltransferase 3)
- FBXO36 (F-box protein 36)
- FOSL2 (FOS like 2, AP-1 transcription factor subunit)
- GINM1 (glycosylated integral membrane protein 1)
- GPC4 (glypican 4)
- GREB1 (growth regulating estrogen receptor binding 1)
- HECTD3 (HECT domain E3 ubiquitin protein ligase 3)
- IFT54 (intraflagellar transport 54)
- IGF1 (insulin like growth factor 1)
- INAVA (innate immunity activator)
- KCNE4 (potassium voltage-gated channel subfamily E regulatory subunit 4)
- KIF1C (kinesin family member 1C)
- KLHL21 (kelch like family member 21)
- MED16 (mediator complex subunit 16)
- MED28 (mediator complex subunit 28)
- METTL27 (methyltransferase like 27)
- MOB1A (MOB kinase activator 1A)
- NCKIPSD (NCK interacting protein with SH3 domain)
- NDUFA7 (NADH:ubiquinone oxidoreductase subunit A7)
- NECAB3 (N-terminal EF-hand calcium binding protein 3)
- NICN1 (nicolin 1, tubulin polyglutamylase complex subunit)
- NIPA1 (NIPA magnesium transporter 1)
- NMNAT1 (nicotinamide nucleotide adenylyltransferase 1)
- NUDCD2 (NudC domain containing 2)
- NUP155 (nucleoporin 155)
- NUP214 (nucleoporin 214)
- OLFML2A (olfactomedin like 2A)
- PAFAH1B2 (platelet activating factor acetylhydrolase 1b catalytic subunit 2)
- PARP2 (poly(ADP-ribose) polymerase 2)
- PCBD2 (pterin-4 alpha-carbinolamine dehydratase 2)
- PDE12 (phosphodiesterase 12)
- PDE6B (phosphodiesterase 6B)
- PEX2 (peroxisomal biogenesis factor 2)
- PITPNM3 (PITPNM family member 3)
- PLEKHH1 (pleckstrin homology, MyTH4 and FERM domain containing H1)
- POPDC2 (popeye domain cAMP effector 2)
- PPTC7 (protein phosphatase targeting COQ7)
- PRECSIT (p53 regulated carcinoma associated Stat3 activating long intergenic non-protein coding transcript)
- PRICKLE1 (prickle planar cell polarity protein 1)
- PTDSS2 (phosphatidylserine synthase 2)
- RAD51 (RAD51 recombinase)
- RAET1E (retinoic acid early transcript 1E)
- RBBP9 (RB binding protein 9, serine hydrolase)
- RDH10 (retinol dehydrogenase 10)
- RGS9BP (regulator of G protein signaling 9 binding protein)
- RPL7L1 (ribosomal protein L7 like 1)
- SCUBE3 (signal peptide, CUB domain and EGF like domain containing 3)
- SH3BP2 (SH3 domain binding protein 2)
- SHROOM3 (shroom family member 3)
- SORD (sorbitol dehydrogenase)
- SRP19 (signal recognition particle 19)
- STK4 (serine/threonine kinase 4)
- STX4 (syntaxin 4)
- SVIP (small VCP interacting protein)
- TAF8 (TATA-box binding protein associated factor 8)
- TMEM169 (transmembrane protein 169)
- TMEM192 (transmembrane protein 192)
- TMEM216 (transmembrane protein 216)
- TOX4 (TOX high mobility group box family member 4)
- TRAF3IP2 (TRAF3 interacting protein 2)
- TRAPPC4 (trafficking protein particle complex subunit 4)
- ULK2 (unc-51 like autophagy activating kinase 2)
- VPS8 (VPS8 subunit of CORVET complex)
- WDR55 (WD repeat domain 55)
- ZBTB3 (zinc finger and BTB domain containing 3)
- ZC3HAV1L (ZC3HAV1 like)
- ZFYVE9 (zinc finger FYVE-type containing 9)
- ZNF284 (zinc finger protein 284)
- ZNF770 (zinc finger protein 770)

Weak evidence from HITS-CLIP, PMID 24906430 (2):
PARP15, RAB7A

Weak evidence from HITS-CLIP, PMID 27418678 (1):
KCNJ5

Weak evidence from HITS-CLIP, PMID 28735896 (1):
- RASSF4 (Ras association domain family member 4)

Weak evidence from PAR-CLIP, PMID 20371350 (5):
- AADACL3 (arylacetamide deacetylase like 3)
- ARHGDIA (Rho GDP dissociation inhibitor alpha)
- CELF1 (CUGBP Elav-like family member 1)
- DUSP3 (dual specificity phosphatase 3)
- RGS19 (regulator of G protein signaling 19)

Weak evidence from PAR-CLIP, PMID 21572407 (7):
ETNK1, BUB1, SHISA9, OPHN1, RAB32, POC1B-GALNT4, GALNT4

Weak evidence from PAR-CLIP, PMID 22012620 (6):
- SFT2D2 (SFT2 domain containing 2)
- FRK (fyn related Src family tyrosine kinase)
- SEPTIN2 (septin 2)
- CNKSR2 (connector enhancer of kinase suppressor of Ras 2)
- SULT1B1 (sulfotransferase family 1B member 1)
- SMC1A (structural maintenance of chromosomes 1A)

Weak evidence from PAR-CLIP, PMID 22100165 (1):
LNPK

Weak evidence from PAR-CLIP, PMID 23446348 (5):
IRF4 LAPTM4B SLC2A3 SLC38A1 ZNF711

Weak evidence from PAR-CLIP, PMID 23592263 (8):
ARAP2, ATG9A, CCPG1, CKS2, CTTN, PHAX, SEC22C, SRP14

Weak evidence from PAR-CLIP, PMID 26701625 (3):
PRSS8, PWWP3A, RALY
